L-proline biosynthesis in Streptococcus equi subsp. zooepidemicus (strain MGCS10565)

Class: Amino-acid biosynthesis

Sub-pathway: L-glutamate 5-semialdehyde from L-glutamate
Step 1 of 2: Glutamate 5-kinase, gene proB (Sez_1591), UniProt B4U4K7, EC 2.7.2.11
  L-glutamate + ATP = L-glutamyl 5-phosphate + ADP [RHEA:14877]
  Location: Cytoplasm
  Evidence for the pathway: by sequence model
Step 2 of 2: Gamma-glutamyl phosphate reductase, gene proA (Sez_1590), UniProt B4U4K6, EC 1.2.1.41
  L-glutamate 5-semialdehyde + phosphate + NADP(+) = L-glutamyl 5-phosphate + NADPH + H(+) [RHEA:19541]
  Location: Cytoplasm
  Evidence for the pathway: by sequence model
